Organism: Pseudomonas aeruginosa PAO1
Source: PAMDB

## Proteins
probable ATP-binding component of ABC transporter (PA2350); probable NADH-ubiquinone/plastoquinone oxidoreductase (PA1883); NADH-quinone oxidoreductase subunit B (nuoB, PA2638); NADH-quinone oxidoreductase subunit C/D (nuoC, PA2639); NADH-quinone oxidoreductase subunit H (nuoH, PA2643); NADH-quinone oxidoreductase subunit I (nuoI, PA2644); NADH-quinone oxidoreductase subunit K (nuoK, PA2646); probable ATP-binding component of ABC transporter (PA3314)

## Metabolites
D-Alanine; L-Malic acid; L-Tyrosine; Adenosine diphosphate; L-Phenylalanine; 2-Keto-3-deoxy-D-gluconic acid; L-Alanine; L-Threonine; L-Asparagine; Phosphate; Sulfate; NADH; L-Lysine; Alpha-Lactose; L-Serine; N-Acetyl-D-glucosamine; Water; Cadaverine; Propionic acid; Taurine; Succinic acid; Palmitoleic acid; Vaccenic acid; Beta-D-Galactose; Beta-D-Glucose 6-phosphate; Lithium; Melibiose; Hydrogen Ion; Adenosine triphosphate; Galactonic acid; Sodium; Deoxycholic acid; Homocarnosine; Selenite; NAD; Glycolic acid; L-Tryptophan; D-Glucose; Glycine; Glycerol 3-phosphate; N-Acetyl-D-Glucosamine 6-Phosphate; Glycerol; Fumaric acid; L-Glutamic acid

Pathway: inner membrane transport